Urea degradation in Natronomonas pharaonis (strain ATCC 35678 / DSM 2160 / CIP 103997 / JCM 8858 / NBRC 14720 / NCIMB 2260 / Gabara) (Halobacterium pharaonis)

Class: Nitrogen metabolism

Sub-pathway: CO(2) and NH(3) from urea (urease route)
Step 1 of 1: Urease subunit gamma, gene ureA (NP_2012A), UniProt Q3IRZ4, EC 3.5.1.5
  urea + 2 H2O + H(+) = hydrogencarbonate + 2 NH4(+) [RHEA:20557]
  Location: Cytoplasm
  Evidence for the pathway: by sequence model
Step 1 of 1: Urease subunit beta, gene ureB (NP_2008A), UniProt Q3IRZ6, EC 3.5.1.5
  urea + 2 H2O + H(+) = hydrogencarbonate + 2 NH4(+) [RHEA:20557]
  Location: Cytoplasm
  Evidence for the pathway: by sequence model
Step 1 of 1: Urease subunit alpha, gene ureC (NP_2010A), UniProt Q3IRZ5, EC 3.5.1.5
  urea + 2 H2O + H(+) = hydrogencarbonate + 2 NH4(+) [RHEA:20557]
  Cofactors: Ni cation
  Location: Cytoplasm
  Evidence for the pathway: by sequence model
